Possible Homo sapiens genes, matched automatically to the figure's text: TFAP2A, TP63, IRF6, TGFB3, ARHGAP29, RHOA

Caption: The hypothetical pathway links the IRF6 gene regulatory network (IRF6, TP63, TFAP2A, and TGFB3, all previously implicated in craniofacial development) with the Rho signaling pathway through ARHGAP29. This pathway may also involve WNT and TGFB3, which can signal through the Rho pathway, and are required for craniofacial development. We propose that decreased ARHGAP29 would maintain Rho in an active state, which would negatively regulate processes critical for craniofacial development such as cellular migration. GEF, guanine nucleotide exchange factor.
Paper: Expression and mutation analyses implicate ARHGAP29 as the etiologic gene for the cleft lip with or without cleft palate locus identified by genome wide association on chromosome 1p22. Elizabeth J Leslie, et al. Birth Defects Res A Clin Mol Teratol. ;94(11):934-942. PMC3501616, F4
Pathway figure: Expression and mutation analyses implicate ARHGAP29 as the etiologic gene for the cleft lip with or without cleft palate locus identified by genome wide association on chromosome 1p22
